MNXR107625: protein-L-glutamate-O4-methyl-ester acylhydrolase

Reaction: Protein glutamate methyl ester + H2O = methanol + Protein glutamate
Mass and charge balanced.
Compounds:
- Protein glutamate methyl ester (MNXM727788; chebi:8568), C7H10N2O4*2, charge 0, SMILES [*]NC(=O)[C@H](CCC(=O)OC)NC([*])=O
- H2O (WATER; mnx:WATER), H2O, charge 0, SMILES [H]O[H]
- methanol (MNXM729799; chebi:17790), CH4O, charge 0, SMILES [H]OC([H])([H])[H]
- Protein glutamate (MNXM91711; keggC:C00614), C6H8N2O4*2, charge 0, SMILES [*]NC(=O)[C@H](CCC(=O)O)NC([*])=O
EC numbers: 3.1.1.61 (protein-glutamate methylesterase)

The same reaction in each source database:
- KEGG R02624 (protein-L-glutamate-O4-methyl-ester acylhydrolase): Protein glutamate methyl ester + H2O <=> Protein glutamate + Methanol
- ModelSEED rxn06196 (Protein-L-glutamate-O4-methyl-ester acylhydrolase; R02624): H2O + Protein glutamate methyl ester = H+ + Methanol + Protein glutamate
